MNXR199975: reaction in the MetaNetX namespace

Reaction: microcin C intermediate 3 + H2O = microcin C intermediate 4 + H(+)
Mass and charge balanced.
Compounds:
- microcin C intermediate 3 (MNXM1559856; metacycM:CPD-25927), C39H60N17O17PS, charge 0, SMILES CSCC[C@H](NC=O)C(=O)N[C@@H](CCCNC(N)=[NH2+])C(=O)N[C@H](C(=O)NCC(=O)N[C@@H](CC(N)=O)C(=O)N[C@@H](C)C(=O)NC1CC(=O)N(P(=O)([O-])OC[C@H]2O[C@@H](N3C=NC4=C(N)N=CN=C43)[C@H](O)[C@@H]2O)C1=O)[C@@H](C)O
- H2O (WATER; mnx:WATER), H2O, charge 0, SMILES [H]O[H]
- microcin C intermediate 4 (MNXM1559857; metacycM:CPD-25928), C39H61N17O18PS, charge -1, SMILES CSCC[C@H](NC=O)C(=O)N[C@@H](CCCNC(N)=[NH2+])C(=O)N[C@H](C(=O)NCC(=O)N[C@@H](CC(N)=O)C(=O)N[C@@H](C)C(=O)N[C@@H](CC(=O)[O-])C(=O)NP(=O)([O-])OC[C@H]1O[C@@H](N2C=NC3=C(N)N=CN=C32)[C@H](O)[C@@H]1O)[C@@H](C)O
- H(+) (MNXM1; mnx:PROTON), H, charge 1, SMILES [H+]

The same reaction in each source database:
- MetaCyc RXN-23327: microcin C intermediate 3 + H2O => microcin C intermediate 4 + H+
